Pathway figure: Thiourea-derived g-C3N4 with time-tuned properties for efficient dye degradation and in vitro cytotoxicity evaluation
Paper: Thiourea-derived g-C3N4 with time-tuned properties for efficient dye degradation and in vitro cytotoxicity evaluation. Helly Parmar, et al. Sci Rep. 2026;16(NA). PMC13222869, F14

Caption: Mass spectra of (a) blank MB, (b) 30 min dark, (c) 30 min light, and (d) 60 min light (degraded products) and (e) Proposed degradation pathway based on the identified transformation products of MB using GC-MS studies
